Tetrachlorodibenzodioxin (part 24 of 41)
Mus musculus, Comparative Toxicogenomics Database, MeSH D013749

- TIPARP gene mutant form promotes the reaction [Tetrachlorodibenzodioxin results in increased expression of FGF21 mRNA] (PMID 34129049)
- [TIPARP gene mutant form results in increased susceptibility to Tetrachlorodibenzodioxin] which results in increased expression of FGF21 mRNA (PMID 25975270)
- [TIPARP gene mutant form results in increased susceptibility to Tetrachlorodibenzodioxin] which results in increased expression of FGF23 mRNA (PMID 25975270)
- [Tetrachlorodibenzodioxin co-treated with Ethinyl Estradiol] results in increased expression of FGF6 mRNA (PMID 17942748)
- Tetrachlorodibenzodioxin inhibits the reaction [[Dexamethasone co-treated with Rosiglitazone co-treated with 1-Methyl-3-isobutylxanthine co-treated with INS1 protein] results in decreased expression of FGF7 mRNA] (PMID 16054899)
- [Tetrachlorodibenzodioxin co-treated with Ethinyl Estradiol] results in increased expression of FGFR1OP2 mRNA (PMID 17942748)
- Tetrachlorodibenzodioxin inhibits the reaction [[Dexamethasone co-treated with Rosiglitazone co-treated with 1-Methyl-3-isobutylxanthine co-treated with INS1 protein] results in increased expression of FGFR2 mRNA] (PMID 16054899)
- [TIPARP gene mutant form results in increased susceptibility to Tetrachlorodibenzodioxin] which results in increased expression of FGFR3 mRNA (PMID 25975270)
- [Tetrachlorodibenzodioxin co-treated with 2,4,5,2',4',5'-hexachlorobiphenyl co-treated with Diethylhexyl Phthalate co-treated with bisphenol A] results in decreased expression of FGFR4 mRNA (PMID 28433925)
- [Tetrachlorodibenzodioxin co-treated with Ethinyl Estradiol] results in increased expression of FGFRL1 mRNA (PMID 17942748)
- [Tetrachlorodibenzodioxin co-treated with Ethinyl Estradiol] results in increased expression of FGL1 mRNA (PMID 17942748)
- [Tetrachlorodibenzodioxin co-treated with Ethinyl Estradiol] results in increased expression of FGR mRNA (PMID 17942748)
- [Tetrachlorodibenzodioxin co-treated with Ethinyl Estradiol] results in increased expression of FH1 mRNA (PMID 17942748)
- [TIPARP gene mutant form results in increased susceptibility to Tetrachlorodibenzodioxin] which results in decreased expression of FH1 mRNA (PMID 25975270)
- [Tetrachlorodibenzodioxin co-treated with Ethinyl Estradiol] results in increased expression of FHL2 mRNA (PMID 17942748)
- [TIPARP gene mutant form results in increased susceptibility to Tetrachlorodibenzodioxin] which results in decreased expression of FHL4 mRNA (PMID 25975270)
- [Tetrachlorodibenzodioxin co-treated with Ethinyl Estradiol] results in increased expression of FIS1 mRNA (PMID 17942748)
- [Tetrachlorodibenzodioxin co-treated with 2,4,5,2',4',5'-hexachlorobiphenyl co-treated with Diethylhexyl Phthalate co-treated with bisphenol A] results in increased expression of FITM2 mRNA (PMID 28433925)
- [Tetrachlorodibenzodioxin co-treated with Ethinyl Estradiol] results in increased expression of FJX1 mRNA (PMID 17942748)
- [Tetrachlorodibenzodioxin co-treated with Ethinyl Estradiol] results in increased expression of FKBP10 mRNA (PMID 17942748)
- [TIPARP gene mutant form results in increased susceptibility to Tetrachlorodibenzodioxin] which results in decreased expression of FKBP14 mRNA (PMID 25975270)
- [Tetrachlorodibenzodioxin co-treated with Ethinyl Estradiol] results in increased expression of FKBP3 mRNA (PMID 17942748)
- [Tetrachlorodibenzodioxin co-treated with Ethinyl Estradiol] results in increased expression of FKBP4 mRNA (PMID 17942748)
- [TIPARP gene mutant form results in increased susceptibility to Tetrachlorodibenzodioxin] which results in decreased expression of FKBP5 mRNA (PMID 25975270)
- [Tetrachlorodibenzodioxin co-treated with Ethinyl Estradiol] results in increased expression of FKBP6 mRNA (PMID 17942748)
- [Tetrachlorodibenzodioxin co-treated with Ethinyl Estradiol] results in increased expression of FKBP7 mRNA (PMID 17942748)
- [Tetrachlorodibenzodioxin co-treated with Ethinyl Estradiol] results in increased expression of FKBP9 mRNA (PMID 17942748)
- [TIPARP gene mutant form results in increased susceptibility to Tetrachlorodibenzodioxin] which results in decreased expression of FKBPL mRNA (PMID 25975270)
- [Tetrachlorodibenzodioxin co-treated with Ethinyl Estradiol] results in increased expression of FKRP mRNA (PMID 17942748)
- [Tetrachlorodibenzodioxin co-treated with Ethinyl Estradiol] results in increased expression of FLNA mRNA (PMID 17942748)
- [Tetrachlorodibenzodioxin co-treated with Ethinyl Estradiol] results in decreased expression of FLOT1 mRNA (PMID 17942748)
- [TIPARP gene mutant form results in increased susceptibility to Tetrachlorodibenzodioxin] which results in decreased expression of FLOT2 mRNA (PMID 25975270)
- [Tetrachlorodibenzodioxin co-treated with Ethinyl Estradiol] results in increased expression of FLT1 mRNA (PMID 17942748)
- [Tetrachlorodibenzodioxin co-treated with Decitabine] results in increased expression of FLT4 mRNA (PMID 15251184)
- [Tetrachlorodibenzodioxin co-treated with Ethinyl Estradiol] results in decreased expression of FMN1 mRNA (PMID 17942748)
- [Tetrachlorodibenzodioxin co-treated with Ethinyl Estradiol] results in increased expression of FMN2 mRNA (PMID 17942748)
- [TIPARP gene mutant form results in increased susceptibility to Tetrachlorodibenzodioxin] which results in increased expression of FMO1 mRNA (PMID 25975270)
- [Tetrachlorodibenzodioxin co-treated with 2,4,5,2',4',5'-hexachlorobiphenyl co-treated with Diethylhexyl Phthalate co-treated with bisphenol A] results in increased expression of FMO2 mRNA (PMID 28433925)
- [TIPARP gene mutant form results in increased susceptibility to Tetrachlorodibenzodioxin] which results in increased expression of FMO2 mRNA (PMID 25975270)
- [Tetrachlorodibenzodioxin co-treated with 2,4,5,2',4',5'-hexachlorobiphenyl co-treated with Diethylhexyl Phthalate co-treated with bisphenol A] results in increased expression of FMO3 mRNA (PMID 28433925)
- Tetrachlorodibenzodioxin inhibits the reaction [[Dexamethasone co-treated with Rosiglitazone co-treated with 1-Methyl-3-isobutylxanthine co-treated with INS1 protein] results in increased expression of FMO3 mRNA] (PMID 16054899)
- TIPARP gene mutant form promotes the reaction [Tetrachlorodibenzodioxin results in increased expression of FMO3 mRNA] (PMID 34129049)
- [TIPARP gene mutant form results in increased susceptibility to Tetrachlorodibenzodioxin] which results in increased expression of FMO3 mRNA (PMID 25975270)
- [Tetrachlorodibenzodioxin co-treated with 2,4,5,2',4',5'-hexachlorobiphenyl co-treated with Diethylhexyl Phthalate co-treated with bisphenol A] results in increased expression of FMO5 mRNA (PMID 28433925)
- [Tetrachlorodibenzodioxin co-treated with Ethinyl Estradiol] results in increased expression of FMO5 mRNA (PMID 17942748)
- [Tetrachlorodibenzodioxin co-treated with Ethinyl Estradiol] results in increased expression of FN1 mRNA (PMID 17942748)
- tributyltin promotes the reaction [Tetrachlorodibenzodioxin results in decreased expression of FN1 mRNA] (PMID 22749964)
- [Tetrachlorodibenzodioxin co-treated with Ethinyl Estradiol] results in increased expression of FNBP1 mRNA (PMID 17942748)
- [Tetrachlorodibenzodioxin co-treated with Ethinyl Estradiol] results in increased expression of FNBP1L mRNA (PMID 17942748)
- Acetylcysteine inhibits the reaction [Tetrachlorodibenzodioxin results in increased activity of [FOS protein co-treated with JUN protein]] (PMID 10692565)
- FOS protein results in increased susceptibility to Tetrachlorodibenzodioxin (PMID 9664232)
- Masoprocol inhibits the reaction [Tetrachlorodibenzodioxin results in increased activity of [FOS protein co-treated with JUN protein]] (PMID 10692565)
- [Tetrachlorodibenzodioxin co-treated with 4-(N-methyl-N-nitrosamino)-1-(3-pyridyl)-1-butanone] results in decreased expression of FOS mRNA (PMID 21167638)
- [Tetrachlorodibenzodioxin co-treated with Ethinyl Estradiol] results in increased expression of FOS mRNA (PMID 17942748)
- Tetrachlorodibenzodioxin results in decreased expression of and results in increased ubiquitination of FOS protein (PMID 26318284)
- [Tetrachlorodibenzodioxin results in decreased expression of MIR101A] which results in increased expression of FOS protein (PMID 21602190)
- Tetrachlorodibenzodioxin results in increased activity of [FOS protein co-treated with JUN protein] (PMID 10692565, 8917696)
- UBE2L3 protein affects the reaction [Tetrachlorodibenzodioxin results in decreased expression of FOS protein] (PMID 26318284)
- [Tetrachlorodibenzodioxin co-treated with Ethinyl Estradiol] results in increased expression of FOSL1 mRNA (PMID 17942748)
- [TIPARP gene mutant form results in increased susceptibility to Tetrachlorodibenzodioxin] which results in decreased expression of FOXA2 mRNA (PMID 25975270)
- [Tetrachlorodibenzodioxin co-treated with Ethinyl Estradiol] results in increased expression of FOXA3 mRNA (PMID 17942748)
- [TIPARP gene mutant form results in increased susceptibility to Tetrachlorodibenzodioxin] which results in decreased expression of FOXA3 mRNA (PMID 25975270)
- [Tetrachlorodibenzodioxin co-treated with Ethinyl Estradiol] results in increased expression of FOXI1 mRNA (PMID 17942748)
- [Tetrachlorodibenzodioxin co-treated with Ethinyl Estradiol] results in increased expression of FOXN1 mRNA (PMID 17942748)
- [Tetrachlorodibenzodioxin co-treated with Ethinyl Estradiol] results in decreased expression of FOXO3 mRNA (PMID 17942748)
- [TIPARP gene mutant form results in increased susceptibility to Tetrachlorodibenzodioxin] which results in increased expression of FOXO3 mRNA (PMID 25975270)
- [Tetrachlorodibenzodioxin co-treated with Ethinyl Estradiol] results in increased expression of FOXP3 mRNA (PMID 17942748)
- Tetrachlorodibenzodioxin inhibits the reaction [Dextran Sulfate results in increased methylation of FOXP3 gene] (PMID 21858153)
- [Tetrachlorodibenzodioxin co-treated with Ethinyl Estradiol] results in increased expression of FOXP4 mRNA (PMID 17942748)
- [Tetrachlorodibenzodioxin co-treated with Ethinyl Estradiol] results in increased expression of FPGS mRNA (PMID 17942748)
- [TIPARP gene mutant form results in increased susceptibility to Tetrachlorodibenzodioxin] which results in increased expression of FPGS mRNA (PMID 25975270)
- [Tetrachlorodibenzodioxin co-treated with Ethinyl Estradiol] results in increased expression of FPR1 mRNA (PMID 17942748)
- Tetrachlorodibenzodioxin inhibits the reaction [Decitabine results in increased expression of FRAT1 mRNA] (PMID 15251184)
- [Tetrachlorodibenzodioxin co-treated with Ethinyl Estradiol] results in increased expression of FRG1 mRNA (PMID 17942748)
- [Tetrachlorodibenzodioxin co-treated with Ethinyl Estradiol] results in increased expression of FRMD4A mRNA (PMID 17942748)
- [TIPARP gene mutant form results in increased susceptibility to Tetrachlorodibenzodioxin] which results in increased expression of FRMD8 mRNA (PMID 25975270)
- [Tetrachlorodibenzodioxin affects the methylation of FRRS1 intron] which results in decreased expression of FRRS1 mRNA (PMID 33017471, 33017471)
- [Tetrachlorodibenzodioxin co-treated with Ethinyl Estradiol] results in increased expression of FSCN1 mRNA (PMID 17942748)
- [Tetrachlorodibenzodioxin co-treated with Ethinyl Estradiol] results in increased expression of FSCN3 mRNA (PMID 17942748)
- [Tetrachlorodibenzodioxin co-treated with Ethinyl Estradiol] results in increased expression of FSD1 mRNA (PMID 17942748)
- [Tetrachlorodibenzodioxin co-treated with Ethinyl Estradiol] results in increased expression of FTCD mRNA (PMID 17942748)
- [Tetrachlorodibenzodioxin co-treated with Ethinyl Estradiol] results in increased expression of FUBP1 mRNA (PMID 17942748)
- [Tetrachlorodibenzodioxin co-treated with Ethinyl Estradiol] results in increased expression of FUCA1 mRNA (PMID 17942748)
- [Tetrachlorodibenzodioxin co-treated with Ethinyl Estradiol] results in increased expression of FUNDC2 mRNA (PMID 17942748)
- [Tetrachlorodibenzodioxin co-treated with Ethinyl Estradiol] results in increased expression of FURIN mRNA (PMID 17942748)
- [TIPARP gene mutant form results in increased susceptibility to Tetrachlorodibenzodioxin] which results in increased expression of FUT4 mRNA (PMID 25975270)
- [Tetrachlorodibenzodioxin co-treated with Ethinyl Estradiol] results in increased expression of FXR1 mRNA (PMID 17942748)
- [Tetrachlorodibenzodioxin co-treated with Ethinyl Estradiol] results in increased expression of FXYD3 mRNA (PMID 17942748)
- [Tetrachlorodibenzodioxin co-treated with Ethinyl Estradiol] results in increased expression of FXYD4 mRNA (PMID 17942748)
- [Tetrachlorodibenzodioxin co-treated with Ethinyl Estradiol] results in increased expression of FXYD5 mRNA (PMID 17942748)
- Tetrachlorodibenzodioxin inhibits the reaction [[Dexamethasone co-treated with Rosiglitazone co-treated with 1-Methyl-3-isobutylxanthine co-treated with INS1 protein] results in decreased expression of FZD2 mRNA] (PMID 16054899)
- [TIPARP gene mutant form results in increased susceptibility to Tetrachlorodibenzodioxin] which results in increased expression of FZD7 mRNA (PMID 25975270)
- [TIPARP gene mutant form results in increased susceptibility to Tetrachlorodibenzodioxin] which results in increased expression of FZD8 mRNA (PMID 25975270)
- [Tetrachlorodibenzodioxin co-treated with Ethinyl Estradiol] results in increased expression of FZR1 mRNA (PMID 17942748)
- [Tetrachlorodibenzodioxin co-treated with Ethinyl Estradiol] results in increased expression of G0S2 mRNA (PMID 17942748)
- [Dietary Fats co-treated with Tetrachlorodibenzodioxin] results in decreased expression of G6PC1 mRNA (PMID 27713108)
- [TIPARP gene mutant form results in increased susceptibility to Tetrachlorodibenzodioxin] which results in increased expression of G6PC1 mRNA (PMID 25975270)
- [Tetrachlorodibenzodioxin co-treated with Ethinyl Estradiol] results in increased expression of G6PC3 mRNA (PMID 17942748)
- [Tetrachlorodibenzodioxin co-treated with Ethinyl Estradiol] results in increased expression of G6PDX mRNA (PMID 17942748)
- [Tetrachlorodibenzodioxin co-treated with Ethinyl Estradiol] results in decreased expression of GAB1 mRNA (PMID 17942748)
- [Decitabine co-treated with Tetrachlorodibenzodioxin] results in decreased expression of GABARAPL1 mRNA (PMID 15251184)
- [Tetrachlorodibenzodioxin co-treated with Ethinyl Estradiol] results in increased expression of GABARAPL2 mRNA (PMID 17942748)
- [Tetrachlorodibenzodioxin co-treated with Ethinyl Estradiol] results in increased expression of GAD2 mRNA (PMID 17942748)
- 2,4,5,2',4',5'-hexachlorobiphenyl inhibits the reaction [Tetrachlorodibenzodioxin results in decreased expression of GADD45A mRNA] (PMID 21851831)
- Tetrachlorodibenzodioxin inhibits the reaction [2,4,5,2',4',5'-hexachlorobiphenyl results in increased expression of GADD45A mRNA] (PMID 21851831)
- 2,4,5,2',4',5'-hexachlorobiphenyl promotes the reaction [Tetrachlorodibenzodioxin results in increased expression of GADD45B mRNA] (PMID 21851831)
- [NFE2L2 gene mutant form results in increased susceptibility to Tetrachlorodibenzodioxin] which results in increased expression of GADD45B mRNA (PMID 21846477)
- [Tetrachlorodibenzodioxin co-treated with Ethinyl Estradiol] results in increased expression of GADD45B mRNA (PMID 17942748)
- Tetrachlorodibenzodioxin promotes the reaction [2,4,5,2',4',5'-hexachlorobiphenyl results in increased expression of GADD45B mRNA] (PMID 21851831)
- [TIPARP gene mutant form results in increased susceptibility to Tetrachlorodibenzodioxin] which results in increased expression of GADD45B mRNA (PMID 25975270)
- [Tetrachlorodibenzodioxin co-treated with Ethinyl Estradiol] results in increased expression of GADD45G mRNA (PMID 17942748)
- Tetrachlorodibenzodioxin inhibits the reaction [[Dexamethasone co-treated with Rosiglitazone co-treated with 1-Methyl-3-isobutylxanthine co-treated with INS1 protein] results in increased expression of GADD45G mRNA] (PMID 16054899)
- [TIPARP gene mutant form results in increased susceptibility to Tetrachlorodibenzodioxin] which results in increased expression of GADD45G mRNA (PMID 25975270)
- [Tetrachlorodibenzodioxin affects the methylation of GALNT11 intron] which results in decreased expression of GALNT11 mRNA (PMID 33017471, 33017471)
- [Tetrachlorodibenzodioxin co-treated with Ethinyl Estradiol] results in increased expression of GALNT12 mRNA (PMID 17942748)
- [Tetrachlorodibenzodioxin co-treated with Ethinyl Estradiol] results in increased expression of GALNT2 mRNA (PMID 17942748)
- [Tetrachlorodibenzodioxin co-treated with Ethinyl Estradiol] results in increased expression of GALNT3 mRNA (PMID 17942748)
- [Tetrachlorodibenzodioxin co-treated with Ethinyl Estradiol] results in increased expression of GALNT6 mRNA (PMID 17942748)
- [Tetrachlorodibenzodioxin co-treated with Ethinyl Estradiol] results in increased expression of GANAB mRNA (PMID 17942748)
- [Tetrachlorodibenzodioxin co-treated with Ethinyl Estradiol] results in increased expression of GAP43 mRNA (PMID 17942748)
- [Tetrachlorodibenzodioxin co-treated with Ethinyl Estradiol] results in increased expression of GARNL3 mRNA (PMID 17942748)
- [Tetrachlorodibenzodioxin co-treated with Ethinyl Estradiol] results in increased expression of GART mRNA (PMID 17942748)
- [Tetrachlorodibenzodioxin co-treated with Ethinyl Estradiol] results in increased expression of GAS2 mRNA (PMID 17942748)
- [Tetrachlorodibenzodioxin co-treated with Ethinyl Estradiol] results in increased expression of GAS5 mRNA (PMID 17942748)
- [Tetrachlorodibenzodioxin co-treated with Ethinyl Estradiol] results in increased expression of GAS6 mRNA (PMID 17942748)
- [TIPARP gene mutant form results in increased susceptibility to Tetrachlorodibenzodioxin] which results in decreased expression of GAS6 mRNA (PMID 25975270)
- [Tetrachlorodibenzodioxin co-treated with Ethinyl Estradiol] results in increased expression of GATA4 mRNA (PMID 17942748)
- [Tetrachlorodibenzodioxin co-treated with Ethinyl Estradiol] results in increased expression of GC mRNA (PMID 17942748)
- [TIPARP gene mutant form results in increased susceptibility to Tetrachlorodibenzodioxin] which results in increased expression of GCC1 mRNA (PMID 25975270)
- [Tetrachlorodibenzodioxin co-treated with Ethinyl Estradiol] results in increased expression of GCK mRNA (PMID 17942748)
- [TIPARP gene mutant form results in increased susceptibility to Tetrachlorodibenzodioxin] which results in decreased expression of GCK mRNA (PMID 25975270)
- [TIPARP gene mutant form results in increased susceptibility to Tetrachlorodibenzodioxin] which results in increased expression of GCKR mRNA (PMID 25975270)
- Tetrachlorodibenzodioxin inhibits the reaction [[Dexamethasone co-treated with Rosiglitazone co-treated with 1-Methyl-3-isobutylxanthine co-treated with INS1 protein] results in increased expression of GCLC mRNA] (PMID 16054899)
- Tetrachlorodibenzodioxin inhibits the reaction [NFE2L2 gene mutant form results in decreased expression of GCLC mRNA] (PMID 21846477)
- [TIPARP gene mutant form results in increased susceptibility to Tetrachlorodibenzodioxin] which results in increased expression of GCLC mRNA (PMID 25975270)
- GCLM results in decreased susceptibility to Tetrachlorodibenzodioxin (PMID 22082335)
- [TIPARP gene mutant form results in increased susceptibility to Tetrachlorodibenzodioxin] which results in increased expression of GCLM mRNA (PMID 25975270)
- [Tetrachlorodibenzodioxin co-treated with Ethinyl Estradiol] results in increased expression of GDA mRNA (PMID 17942748)
- [TIPARP gene mutant form results in increased susceptibility to Tetrachlorodibenzodioxin] which results in decreased expression of GDA mRNA (PMID 25975270)
- [TIPARP gene mutant form results in increased susceptibility to Tetrachlorodibenzodioxin] which results in decreased expression of GDE1 mRNA (PMID 25975270)
- [Tetrachlorodibenzodioxin co-treated with Ethinyl Estradiol] results in increased expression of GDF3 mRNA (PMID 17942748)
- [Tetrachlorodibenzodioxin co-treated with Ethinyl Estradiol] results in increased expression of GDF9 mRNA (PMID 17942748)
- [Tetrachlorodibenzodioxin co-treated with Ethinyl Estradiol] results in increased expression of GEMIN2 mRNA (PMID 17942748)
- [Tetrachlorodibenzodioxin co-treated with Ethinyl Estradiol] results in increased expression of GEMIN7 mRNA (PMID 17942748)
- [Tetrachlorodibenzodioxin co-treated with Ethinyl Estradiol] results in increased expression of GET3 mRNA (PMID 17942748)
- [Tetrachlorodibenzodioxin co-treated with Ethinyl Estradiol] results in decreased expression of GFAP mRNA (PMID 17942748)
- [Tetrachlorodibenzodioxin co-treated with Ethinyl Estradiol] results in increased expression of GFAP mRNA (PMID 17942748)
- [TIPARP gene mutant form results in increased susceptibility to Tetrachlorodibenzodioxin] which results in increased expression of GFER mRNA (PMID 25975270)
- [Tetrachlorodibenzodioxin co-treated with Ethinyl Estradiol] results in increased expression of GFM1 mRNA (PMID 17942748)
- [TIPARP gene mutant form results in increased susceptibility to Tetrachlorodibenzodioxin] which results in decreased expression of GFPT1 mRNA (PMID 25975270)
- [Tetrachlorodibenzodioxin affects the methylation of GFRA1 intron] which results in increased expression of GFRA1 mRNA (PMID 33017471, 33017471)
- [TIPARP gene mutant form results in increased susceptibility to Tetrachlorodibenzodioxin] which results in decreased expression of GFRA1 mRNA (PMID 25975270)
- [Tetrachlorodibenzodioxin co-treated with Ethinyl Estradiol] results in decreased expression of GGA1 mRNA (PMID 17942748)
- [Tetrachlorodibenzodioxin co-treated with Ethinyl Estradiol] results in increased expression of GGA3 mRNA (PMID 17942748)
- [Tetrachlorodibenzodioxin co-treated with 2,4,5,2',4',5'-hexachlorobiphenyl co-treated with Diethylhexyl Phthalate co-treated with bisphenol A] results in decreased expression of GGCT mRNA (PMID 28433925)
- [Tetrachlorodibenzodioxin co-treated with Ethinyl Estradiol] results in increased expression of GGNBP2 mRNA (PMID 17942748)
- [Tetrachlorodibenzodioxin co-treated with Ethinyl Estradiol] results in increased expression of GGT1 mRNA (PMID 17942748)
- [TIPARP gene mutant form results in increased susceptibility to Tetrachlorodibenzodioxin] which results in decreased expression of GGT6 mRNA (PMID 25975270)
- [Tetrachlorodibenzodioxin co-treated with Ethinyl Estradiol] results in increased expression of GGT7 mRNA (PMID 17942748)
- [Tetrachlorodibenzodioxin co-treated with Ethinyl Estradiol] results in increased expression of GH mRNA (PMID 17942748)
- [Tetrachlorodibenzodioxin co-treated with Ethinyl Estradiol] results in decreased expression of GHITM mRNA (PMID 17942748)
- [Tetrachlorodibenzodioxin co-treated with Ethinyl Estradiol] results in increased expression of GHR mRNA (PMID 17942748)
- [Tetrachlorodibenzodioxin co-treated with Ethinyl Estradiol] results in increased expression of GIGYF2 mRNA (PMID 17942748)
- [TIPARP gene mutant form results in increased susceptibility to Tetrachlorodibenzodioxin] which results in decreased expression of GIMAP9 mRNA (PMID 25975270)
- [TIPARP gene mutant form results in increased susceptibility to Tetrachlorodibenzodioxin] which results in decreased expression of GIN1 mRNA (PMID 25975270)
- [Tetrachlorodibenzodioxin co-treated with Ethinyl Estradiol] results in increased expression of GJA1 mRNA (PMID 17942748)
- [Tetrachlorodibenzodioxin co-treated with Ethinyl Estradiol] results in increased expression of GJB5 mRNA (PMID 17942748)
- [Tetrachlorodibenzodioxin co-treated with Lipopolysaccharides] results in increased methylation of GJD4 gene (PMID 21212295)
- [Tetrachlorodibenzodioxin co-treated with Ethinyl Estradiol] results in increased expression of GK2 mRNA (PMID 17942748)
- [Tetrachlorodibenzodioxin co-treated with Ethinyl Estradiol] results in increased expression of GLG1 mRNA (PMID 17942748)
- [Tetrachlorodibenzodioxin co-treated with Ethinyl Estradiol] results in decreased expression of GLI1 mRNA (PMID 17942748)
- [Tetrachlorodibenzodioxin co-treated with Ethinyl Estradiol] results in decreased expression of GLRX mRNA (PMID 17942748)
- [Tetrachlorodibenzodioxin co-treated with Ethinyl Estradiol] results in increased expression of GLUD1 mRNA (PMID 17942748)
- [Tetrachlorodibenzodioxin co-treated with Ethinyl Estradiol] results in decreased expression of GLUL mRNA (PMID 17942748)
- [Tetrachlorodibenzodioxin co-treated with Lipopolysaccharides] results in increased methylation of GLUL gene (PMID 21212295)
- [Tetrachlorodibenzodioxin co-treated with Ethinyl Estradiol] results in increased expression of GLYAT mRNA (PMID 17942748)
- [Tetrachlorodibenzodioxin co-treated with Ethinyl Estradiol] results in increased expression of GLYCAM1 mRNA (PMID 17942748)
- [Tetrachlorodibenzodioxin co-treated with Ethinyl Estradiol] results in decreased expression of GMIP mRNA (PMID 17942748)
- [TIPARP gene mutant form results in increased susceptibility to Tetrachlorodibenzodioxin] which results in decreased expression of GMPPB mRNA (PMID 25975270)
- [Tetrachlorodibenzodioxin co-treated with Ethinyl Estradiol] results in increased expression of GMPR mRNA (PMID 17942748)
- [Tetrachlorodibenzodioxin co-treated with Ethinyl Estradiol] results in increased expression of GNA13 mRNA (PMID 17942748)
- [Tetrachlorodibenzodioxin affects the methylation of GNA14 intron] which results in increased expression of GNA14 mRNA (PMID 33017471, 33017471)
- [Tetrachlorodibenzodioxin co-treated with Ethinyl Estradiol] results in increased expression of GNG11 mRNA (PMID 17942748)
- [Tetrachlorodibenzodioxin co-treated with Ethinyl Estradiol] results in increased expression of GNG3 mRNA (PMID 17942748)
- [Tetrachlorodibenzodioxin co-treated with Ethinyl Estradiol] results in increased expression of GNMT mRNA (PMID 17942748)
- [Tetrachlorodibenzodioxin co-treated with Ethinyl Estradiol] results in increased expression of GNPDA2 mRNA (PMID 17942748)
- [Tetrachlorodibenzodioxin co-treated with Ethinyl Estradiol] results in increased expression of GNRHR mRNA (PMID 17942748)
- [Tetrachlorodibenzodioxin co-treated with Ethinyl Estradiol] results in increased expression of GOLGA2 mRNA (PMID 17942748)
- [TIPARP gene mutant form results in increased susceptibility to Tetrachlorodibenzodioxin] which results in decreased expression of GOLGA3 mRNA (PMID 25975270)
- [Tetrachlorodibenzodioxin co-treated with Ethinyl Estradiol] results in increased expression of GOLGA4 mRNA (PMID 17942748)
- [Tetrachlorodibenzodioxin co-treated with Ethinyl Estradiol] results in increased expression of GOLPH3 mRNA (PMID 17942748)
- [TIPARP gene mutant form results in increased susceptibility to Tetrachlorodibenzodioxin] which results in decreased expression of GOLPH3L mRNA (PMID 25975270)
- [TIPARP gene mutant form results in increased susceptibility to Tetrachlorodibenzodioxin] which results in decreased expression of GOLT1B mRNA (PMID 25975270)
- [TIPARP gene mutant form results in increased susceptibility to Tetrachlorodibenzodioxin] which results in decreased expression of GORASP1 mRNA (PMID 25975270)
- [Tetrachlorodibenzodioxin co-treated with Ethinyl Estradiol] results in increased expression of GORASP2 mRNA (PMID 17942748)
- [Tetrachlorodibenzodioxin co-treated with Ethinyl Estradiol] results in increased expression of GOSR1 mRNA (PMID 17942748)
- [Tetrachlorodibenzodioxin co-treated with Ethinyl Estradiol] results in increased expression of GOSR2 mRNA (PMID 17942748)
- 2,4,5,2',4',5'-hexachlorobiphenyl promotes the reaction [Tetrachlorodibenzodioxin results in decreased expression of GOT1 mRNA] (PMID 21851831)
- [Tetrachlorodibenzodioxin co-treated with Ethinyl Estradiol] results in increased expression of GOT1 mRNA (PMID 17942748)
- [TIPARP gene mutant form results in increased susceptibility to Tetrachlorodibenzodioxin] which results in decreased expression of GOT1 mRNA (PMID 25975270)
- [Dietary Sucrose co-treated with Dietary Fats co-treated with bisphenol A co-treated with Diethylhexyl Phthalate co-treated with Tetrachlorodibenzodioxin co-treated with 2,4,5,2',4',5'-hexachlorobiphenyl] results in increased expression of GOT2 mRNA (PMID 30722647)
- [Tetrachlorodibenzodioxin co-treated with Ethinyl Estradiol] results in decreased expression of GOT2 mRNA (PMID 17942748)
- [Tetrachlorodibenzodioxin co-treated with Ethinyl Estradiol] results in increased expression of GP9 mRNA (PMID 17942748)
- [Tetrachlorodibenzodioxin co-treated with Ethinyl Estradiol] results in increased expression of GPAA1 mRNA (PMID 17942748)
- [Tetrachlorodibenzodioxin co-treated with Ethinyl Estradiol] results in increased expression of GPAM mRNA (PMID 17942748)
- Tetrachlorodibenzodioxin inhibits the reaction [[Dexamethasone co-treated with Rosiglitazone co-treated with 1-Methyl-3-isobutylxanthine co-treated with INS1 protein] results in increased expression of GPAM mRNA] (PMID 16054899)
- [Tetrachlorodibenzodioxin co-treated with 2,4,5,2',4',5'-hexachlorobiphenyl co-treated with Diethylhexyl Phthalate co-treated with bisphenol A] results in decreased expression of GPAT2 mRNA (PMID 28433925)
- [Tetrachlorodibenzodioxin co-treated with Ethinyl Estradiol] results in increased expression of GPATCH3 mRNA (PMID 17942748)
- [Tetrachlorodibenzodioxin co-treated with Ethinyl Estradiol] results in increased expression of GPATCH4 mRNA (PMID 17942748)
- [Tetrachlorodibenzodioxin co-treated with Ethinyl Estradiol] results in increased expression of GPC1 mRNA (PMID 17942748)
